A compound

Properties
  Formula: C23H34ClN5O8S
  Exact mass: 575.1817
  Mol weight: 576.06

Name of this compound: Monochloro-monoglutathionyl melphalan
KEGG compound C11603

Cross-references
  CAS: 105554-27-6
  PubChem: 13768
  ChEBI: 6979
  NIKKAJI: J2.775.245D
